Relations of Homo sapiens SPTLC1 in KEGG, through Pathway Commons
Pathway Commons derived these pairs by rule from the database's reactions. Any PMIDs belong to those reactions, and may not test the pair.

SPTLC1 catalyses a step that follows the step catalysed by ACAA1; ACOT12; ACOT4; AWAT2; CHAT; CPT1A; CPT1B; CPT1C; CPT2; DLAT; ELOVL6; GCAT; GNPAT; GNPNAT1; LPCAT3; LPGAT1; MBOAT1; MBOAT7; SOAT1; SRR; TAFAZZIN.
SPTLC1 catalyses a step that precedes the step catalysed by AACS [PMID 7061490, 9363775, 10722674, 10843999, 12623130, 17023427 and 12 more]; AASDHPPT [PMID 9363775, 10722674, 11286508, 12815048, 17023427, 17331073 and 9 more]; ACAA1 [PMID 6766863, 9363775, 11330072]; AWAT2; CPT1A [PMID 44, 3955080, 7551818, 7977144, 8214594, 8491807 and 30 more]; CPT1B [PMID 44, 3955080, 7551818, 7977144, 8214594, 8491807 and 30 more]; CPT1C [PMID 44, 3955080, 7551818, 7977144, 8214594, 8491807 and 29 more]; CPT2 [PMID 44, 1528846, 3955080, 7551818, 7977144, 8214594 and 30 more]; DLAT; ELOVL6; GCAT; SARS1; SARS2; SDS; SOAT1; SRR.